Notch-HES7 signaling
KEGG network element N01480, Homo sapiens
Type: Reference

[Definition]
(NICD+RBPJ) => HES7 -| LFNG

[Steps]
Step 1: (NICD+RBPJ) (Notch intracellular domain+(RBPJ, RBPJL)) induces expression of HES7.
Step 2: HES7 inhibits LFNG.

[Metabolites]
* Notch intracellular domain (C22528)

[Genes]
* RBPJ; recombination signal binding protein for immunoglobulin kappa J region (GeneID 3516)
* RBPJL; recombination signal binding protein for immunoglobulin kappa J region like (GeneID 11317)
* HES7; hes family bHLH transcription factor 7 (GeneID 84667)
* LFNG; LFNG O-fucosylpeptide 3-beta-N-acetylglucosaminyltransferase (GeneID 3955)

[Network maps]
* NOTCH signaling (nt06511)

[References]
* Nobrega A et al. Altered Cogs of the Clock: Insights into the Embryonic Etiology of Spondylocostal Dysostosis. J Dev Biol 9:5 (2021) doi:10.3390/jdb9010005
* Harima Y and Kageyama R. Oscillatory links of Fgf signaling and Hes7 in the segmentation clock. Curr Opin Genet Dev 23:484-90 (2013) doi:10.1016/j.gde.2013.02.005
